aspartate/glutamate leucyltransferase
EC 2.3.2.29
Class: Transferases > Acyltransferases > Aminoacyltransferases
Systematic name: L-leucyl-tRNALeu:[protein] N-terminal L-glutamate/L-aspartate leucyltransferase
Also called: leucylD,E-transferase; bpt (gene name)

[Reaction]
* (1) L-leucyl-tRNALeu + N-terminal L-glutamyl-[protein] = tRNALeu + N-terminal L-leucyl-L-glutamyl-[protein]
* (2) L-leucyl-tRNALeu + N-terminal L-aspartyl-[protein] = tRNALeu + N-terminal L-leucyl-L-aspartyl-[protein]

[Reactions in KEGG]
* L-Leucyl-tRNA + L-Glutamyl-protein <=> tRNA(Leu) + L-Leucyl-L-glutamyl-protein (R11547)
* L-Leucyl-tRNA + L-Aspartyl-protein <=> tRNA(Leu) + L-Leucyl-L-aspartyl-protein (R11548)

[Substrates]
* L-leucyl-tRNA(Leu); N-terminal L-glutamyl-[protein]; N-terminal L-aspartyl-[protein]

[Products]
* tRNA(Leu); N-terminal L-leucyl-L-glutamyl-[protein]; N-terminal L-leucyl-L-aspartyl-[protein]

[Comment]
* The enzyme participates in the N-end rule protein degradation pathway in certain bacteria, by attaching the primary destabilizing residue L-leucine to the N-termini of proteins that have an N-terminal L-aspartate or L-glutamate residue. Once modified, the proteins are recognized by EC 3.4.21.92, the ClpAP/ClpS endopeptidase system. cf. EC 2.3.2.6, lysine/arginine leucyltransferase, and EC 2.3.2.8, arginyltransferase.

[Orthologs]
* leucyl-tRNA---protein transferase (bpt, K21420)

[History]
* EC 2.3.2.29 created 2016

[References]
* Graciet E et al. Aminoacyl-transferases and the N-end rule pathway of prokaryotic/eukaryotic specificity in a human pathogen. Proc Natl Acad Sci U S A 103:3078-83 (2006) PMID:16492767
